Overview of the project
A systems biology analysis connects insulin receptor signaling with glucose transporter translocation in rat adipocytes. Niclas Bergqvist, et al. J Biol Chem. 2017 Jul 7;292(27):11206-11217. PMC5500789, F1

Overview of the project. Models for the insulin binding and the subsequent activation of IR and IRS1 (blue box) and the dynamic GLUT4 vesicle translocation (green box) already exist. However, the connecting pathways between them are not entirely known, and several questions exist. Which are the pathways? How much does each pathway contribute? Is our mechanistic understanding of the insulin signaling chain sufficient to describe all our observations? We herein develop and test these three submodels (–), integrate them into a combined model (), test the model with respect to new validation data (), and identify unique predictions to quantify the properties of the three pathways (). The star in the upper model graph represents an unknown type of activation. IRi, internalized insulin receptor; X, unknown protein; YP, known activation.
